Regulog: NikR - Rhodobacterales
Species: Rhodobacterales
Database: RegPrecise 3
Biological process: Nickel homeostasis
Effector: Nickel ion, (Ni2+)
Regulator family: NikR
Regulator type: Transcription factor
Regulation mode: repressor
Genomes: Rhodobacter sphaeroides 2.4.1 (5 genes); Loktanella vestfoldensis SKA53 (5 genes)
Most common sites: GTATGAT-(14)-TTCATAC, GTATGAA-(14)-TTCATAC

Regulated gene orthologs, most conserved first:
- nikM (Substrate-specific component NikM of nickel ECF transporter): 2 of 2 genomes (RSP_3207, SKA53_15376)
- nikL (Additional component NikL of nickel ECF transporter): 2 of 2 genomes (RSP_3208, SKA53_15381)
- nikQ (Transmembrane component NikQ of energizing module of nickel ECF transporter): 2 of 2 genomes (RSP_3209, SKA53_15371)
- nikO (ATPase component NikO of energizing module of nickel ECF transporter): 2 of 2 genomes (RSP_3211, SKA53_15366)
- nikK (Additional periplasmic component NikK of nickel ECF transporter): 1 of 2 genomes (RSP_6168)
